# Pitx2 (paired-like homeodomain transcription factor 2)

Organism: Mus musculus
Source: TRRUST v2
Content: regulatory links found by sentence-based text mining and checked by hand

Activated targets (14):
- Gad1 (glutamate decarboxylase 1): PMID 11517269
- Foxj1 (forkhead box J1): PMID 18723525
- Mef2c (myocyte enhancer factor 2C): PMID 21389672
- Dlx2 (distal-less homeobox 2): PMID 23349981, 21504905
- Tpt1 (tumor protein, translationally-controlled 1): PMID 20816801
- Lef1 (lymphoid enhancer binding factor 1): PMID 17785445, 20816801
- Isl1 (ISL1 transcription factor, LIM/homeodomain): PMID 21389672
- Tbx15 (T-box 15): PMID 20129917
- Tbx4 (T-box 4): PMID 20129917
- Bmp4 (bone morphogenetic protein 4): PMID 22701669
- Myf5 (myogenic factor 5): PMID 21035439
- Gata4 (GATA binding protein 4): PMID 21389672
- Mga (MAX gene associated): PMID 20129917
- Myod1 (myogenic differentiation 1): PMID 20978076, 21035439

Repressed targets (4):
- Tbx1 (T-box 1): PMID 20129917
- Tbx2 (T-box 2): PMID 20129917
- Tbx5 (T-box 5): PMID 20129917
- Tbx6 (T-box 6): PMID 20129917

Targets, direction not stated (6):
- Fshb (follicle stimulating hormone beta): PMID 18339718
- Hesx1 (homeobox gene expressed in ES cells): PMID 12692125
- Depdc1b (DEP domain containing 1B): PMID 25704760
- Plod1 (procollagen-lysine, 2-oxoglutarate 5-dioxygenase 1): PMID 12692125
- Nr5a1 (nuclear receptor subfamily 5, group A, member 1): PMID 18417734
- Amelx (amelogenin, X-linked): PMID 23975681
